Ortholog: glucose-6-phosphate 1-epimerase
KEGG ortholog K01792
EC: 5.1.3.15

Reactions catalysed:
  alpha-D-Glucose 6-phosphate <=> beta-D-Glucose 6-phosphate (R02739)

Pathways:
  Glycolysis / Gluconeogenesis (map00010)
  Metabolic pathways (map01100)
  Biosynthesis of secondary metabolites (map01110)
  Microbial metabolism in diverse environments (map01120)

Functional classification:
  Enzymes > 5. Isomerases > 5.1  Racemases and epimerases > 5.1.3  Acting on carbohydrates and derivatives > 5.1.3.15  glucose-6-phosphate 1-epimerase

Genes in model organisms:
  Drosophila melanogaster (fruit fly): CG9008
  Saccharomyces cerevisiae (budding yeast): YMR099C
  Arabidopsis thaliana (thale cress): AT3G01590, AT3G61610, AT4G23730, AT4G25900, AT5G14500, AT5G57330, AT5G66530
  Escherichia coli K-12 MG1655: yeaD
  Oryza sativa japonica (Japanese rice): 4327164, 4328481, 4337265, 4339654, 4346747, 9268618, 9269126
  Pseudomonas aeruginosa PAO1: PA5422

Cross-references:
  COG: COG0676
  GO: 0047938

References:
  Graille M et al. Structure-based functional annotation: yeast ymr099c codes for a D-hexose-6-phosphate mutarotase. J Biol Chem 281:30175-85 (2006) doi:10.1074/jbc.M604443200
  Chittori S et al. Structure of the putative mutarotase YeaD from Salmonella typhimurium: structural comparison with galactose mutarotases. Acta Crystallogr D Biol Crystallogr 63:197-205 (2007) doi:10.1107/S090744490604618X
